2-Deoxy-D-ribosyl-base (cpd02055) in ModelSEED biochemistry

formula C5H9O3R, charge 0, mass 118.0

Formed in:
- Thymidine + Base <=> Thymine + 2-Deoxy-D-ribosyl-base (rxn06247, EC 2.4.2.6)
- H2O + Deoxynucleoside 3'-phosphate <=> Phosphate + 2-Deoxy-D-ribosyl-base (rxn14283)
Consumed in:
- ATP + 2-Deoxy-D-ribosyl-base <=> ADP + H+ + Deoxynucleoside 5'-phosphate (rxn14218)
- 2-Deoxy-D-ribosyl-base + Nucleotide <=> Deoxynucleoside 5'-phosphate + Nucleoside (rxn14234)
- Nucleoside 5'-phosphate + 2-Deoxy-D-ribosyl-base <=> Deoxynucleoside 5'-phosphate + Nucleoside (rxn14373)